2,4,6/3,5-pentahydroxycyclohexanone 2-isomerase
KEGG reaction R09952

Equation
1-Keto-D-chiro-inositol <=> 2,4,6/3,5-Pentahydroxycyclohexanone

Compounds
  2,4,6/3,5-Pentahydroxycyclohexanone (C00691, C6H10O6)
  1-Keto-D-chiro-inositol (C20251, C6H10O6)

Substrate-product pairs
  2,4,6/3,5-Pentahydroxycyclohexanone / 1-Keto-D-chiro-inositol (RC01513)

Pathways
  Inositol phosphate metabolism (map00562)
  Metabolic pathways (map01100)
  Microbial metabolism in diverse environments (map01120)

Enzymes
  2-keto-myo-inositol isomerase (EC 5.3.99.11)

Orthologs
  2-keto-myo-inositol isomerase (iolI, K06606)

Cross-references
  RHEA: 25779
